Organism: Homo sapiens
Source: HGNC, mainclass

Members (4):
1. PCNX1, PCNX2, PCNX3, PCNX4

Category: Pecanex family